AndE, FAD-dependent epoxidase (MITE MITE0000353; uniprot A0A097ZPF7, genpept BAP81859.1)

Organism: Aspergillus stellatus
Cluster: anditomin (MIBiG BGC0002612)
Cofactors: FAD

Reaction 1: oxidation. Epoxidation of farnesyl-DHDMP to give epoxyfarnesyl-DHDMP in the anditomin biosynthetic pathway..
  CC(C)=CCCC(C)=CCCC(C)=CC[C@@]1(C)C(=O)C(C)=C(O)C2=C1COC2=O => CC(=CC[C@@]1(C)C(=O)C(C)=C(O)C2=C1COC2=O)CCC=C(C)CC[C@@H]1OC1(C)C (Conversion of farnesyl-DHDMP to epoxyfarnesyl-DHDMP.) [intermediate]
  reaction SMARTS: [#6]12-[#6](-[#8]-[#6]-[#6]=1-[#6@](/[#6]-[#6]=[#6](-[#6]-[#6]-[#6]=[#6](-[#6]-[#6]-[#6]=[#6](-[#6])-[#6])-[#6])-[#6])(\[#6])-[#6](=[#8])-[#6](-[#6])=[#6]-2-[#8])=[#8]>>[#6]12-[#6](-[#8]-[#6]-[#6]=1-[#6@](/[#6]-[#6]=[#6](-[#6]-[#6]-[#6]=[#6](-[#6]-[#6]-[#6@@]1/[#8]-[#6]-1(-[#6])-[#6])-[#6])-[#6])(\[#6])-[#6](=[#8])-[#6](-[#6])=[#6]-2-[#8])=[#8]
  evidence: Heterologous expression; doi:10.1021/ja508127q

References: doi:10.1021/ja508127q